Organism: Mus musculus
Source: TRRUST v2
Content: regulatory links found by sentence-based text mining and checked by hand

Activated targets (2):
- Ccl7 (C-C motif chemokine ligand 7): PMID 17041962
- Tgfb2 (transforming growth factor, beta 2): PMID 17041962

Repressed targets (4):
- Csrp2 (cysteine and glycine-rich protein 2): PMID 17041962
- Dlk1 (delta like non-canonical Notch ligand 1): PMID 17041962
- Folr1 (folate receptor alpha): PMID 17041962
- Tgfbr2 (transforming growth factor, beta receptor II): PMID 17041962

Transcription factor: Gtf2ird1 (general transcription factor II I repeat domain-containing 1)
